Pathway figure: Schematic drawing of Akt/GSK-3B/tau signaling
Paper: GT1b-induced neurotoxicity is mediated by the Akt/GSK-3/tau signaling pathway but not caspase-3 in mesencephalic dopaminergic neurons. Eun S Chung, et al. BMC Neurosci. 2010;11:74-74. PMC2894844, F7
Text mining of the figure suggests these Homo sapiens genes: PDK2, PDK1, ILK, GSK3B

Caption: Schematic drawing of Akt/GSK-3β/tau signaling. Akt is activated in response to ILK or PI3 Kinase signaling, and subsequent activation of Akt. Akt is activated in response to ILK or PI3 kinase signaling, and subsequent activation of Akt. Activated Akt phosphorylates GSK-3β at Ser 9, leading to GSK-3β inactivation. Akt inactivation by GT1b induces dephosphorylation of GSK-3β, leading to GSK-3β activation. GSK-3β activation results in aberrant tau phosphorylation, axon instability, and neuronal death. Although we did not provide direct evidence of whether GT1b neuroxocicity is mediated by ILK or PI3K signaling or both, participation of GT1b in inhibition of Akt upstream signals, such as ILK or PI3K, is predicted.
